# TSC1
Organism: Homo sapiens

Complexes listed under this subunit:
- WDR45B x4, TSC1 x5 [PDB; PDB:9c9i]
- TSC1 x4, TBC1D7 x4 [PDB; PDB:4z6y, PDB:5ejc]